Protein complexes predicted from mass spectrometry experiments, hu.MAP 3.0, confidence level 2 of 6 (1 is the highest)
Organism: Homo sapiens

Complex 07429.1: INSYN1, C1orf122, ARC, SLAMF9, OSBPL1A, CTNNAL1
Complex 07430.1: CCNA2, CCNA1, TICRR, HELB, SCAPER
Complex 07431.1: CLSTN1, ARSK, CHST14, EXT2, LRFN3, CNTNAP3, PLXNA1
Complex 07432.1: CP, HP, SERPINA1, SERPINA3, C3, APOA1, APOA2, FGA, FGB, ORM1, AHSG, ALB, TF, HPX, A1BG, APOA4, P0C0L4, ORM2
Complex 07433.1: NIPSNAP2, ZNF3, PRKCI, PRKCZ, LLGL1, PARD6G, PARD6B, PARD6A
Complex 07434.1: GMPPA, TMEM101, GOLPH3, GMPPB
Complex 07435.1: ZNF14, ZNF142, MAP3K1, ZNF485, FAM111A, PURG
Complex 07436.1: CEBPA, CCDC183, ARHGEF12
Complex 07437.1: RNF113A, SFTPD, AASDH
Complex 07438.1: CPB1, EIF5A, DOHH, EIF5A2
Complex 07439.1: MAPK14, RHBDF1, DUSP9, MKNK1, DUSP16, MKNK2
Complex 07440.1: YKT6, KCNN4, AARSD1
Complex 07441.1: TMEM158, P4HTM, BTNL2
Complex 07442.1: PDE3B, PDE3A
Complex 07443.1: ZFPL1, KLRD1, PITPNM3, OSBPL6, OSBPL3, TMEM38B, VAPA
Complex 07444.1: SLC18A1, PXMP2, CLN8
Complex 07445.1: HSPA9, GPBP1, RTF1, DENND2D
Complex 07446.1: CEACAM5, ITGAM, ANXA3, MMP8, CADPS2, GNG8
Complex 07447.1: CHRNB2, OCA2, NETO1, ST6GALNAC6, CHST11, DSE
Complex 07448.1: TNFRSF6B, FBXO3
Complex 07449.1: NT5C, NT5M, RAB23
Complex 07450.1: KDM4B, TCEA1, PLCB3, ARHGAP18
Complex 07451.1: DPEP1, CYB561, TMEM258, GOLM2, GPR137, GBA2
Complex 07452.1: NPM2, GOPC
Complex 07453.1: TBX3, DNAJB2, BAG6, APOL2
Complex 07454.1: SUPT5H, POLR2D, RECQL5, GTF2F2, POLR2C, LMO2, POLR2B, POLR2I, POLR2J, POLR2G, SUPT4H1, ELOA, RPRD2, CDC73, CTR9, SUPT6H, RPAP2, PAF1, LEO1, RPRD1A, OR4K3, IWS1, POLR2J2, SKIC8, RPRD1B, ASB6, CTDP1
Complex 07455.1: HSPA5, HSP90B1, TOR2A, HYOU1
Complex 07456.1: PLS3, AARS1, PLS1, EFHD2, TES
Complex 07457.1: POLB, XRCC1, LIG3, APTX, APLF, PNKP
Complex 07458.1: KCTD9, GOLGA6A
Complex 07459.1: CDK2AP1, MBD3, GATAD2A, ZNF687, ZNF592, MBD2, ZMYND8
Complex 07460.1: KLK7, PLBD1, MYCBPAP, CAPNS2
Complex 07461.1: RBPMS2, RBPMS, RBBP8
Complex 07462.1: ATP5MG, STARD3NL, ACKR3, ATP5F1A, ATP5PO, ATP5MF, ZFYVE27, SLC43A3, ATP5MK
Complex 07463.1: UNC119B, PDE9A, SPDEF, UNC119, CYS1, RSPRY1, PSKH2, CFAP74, PALD1, LZTS1
Complex 07464.1: DMXL2, EGLN2, C1QTNF6, C1QTNF2
Complex 07465.1: MTM1, TRIML2
Complex 07466.1: DCPS, IMMP2L, SLC38A7, CA14
Complex 07467.1: EPB41, CWC27, NAF1, CWC22, EPB41L3
Complex 07468.1: INTS3, MIGA1, INIP, DIAPH3
